Regulator: KRT14
Type: protein
Organism: Homo sapiens
Identifier: P02533
Protein name: Keratin, type I cytoskeletal 14

Targets:
KRT14 down-regulates the activity of TNFRSF1A by binding. PMID 11684708
KRT14 down-regulates the activity of TRADD by binding. PMID 11684708